(2E,6E)-8-(4-hydroxy-6-methoxy-7-methyl-3-oxo-1,3-dihydro-2-benzofuran-5-yl)-2,6-dimethylocta-2,6-dienoyl-CoA (cpd39366) in ModelSEED biochemistry

formula C41H54N7O21P3S, charge -4; SMILES COc1c(C)c2c(c(O)c1C/C=C(\C)CC/C=C(\C)C(=O)SCCNC(=O)CCNC(=O)[C@H](O)C(C)(C)COP(=O)([O-])OP(=O)([O-])OC[C@H]1O[C@@H](n3cnc4c(N)ncnc43)[C@H](O)[C@@H]1OP(=O)([O-])[O-])C(=O)OC2; InChIKey LLDOTYOQNHDNEU-IWNRUFMLSA-J

Synonyms: 4-[(2E,6E)-2,6-dimethyl-octadienoyl-CoA]-5-O-methyl-3-hydroxy-6-methyl-phthalide(4-); MFDHMP-5C-CoA(4-)

ChEBI 167865

Formed in:
- (6E)-8-(4-hydroxy-6-methoxy-7-methyl-3-oxo-1,3-dihydro-2-benzofuran-5-yl)-(3R)-hydroxy-2,6-dimethyloct-6-enoyl-CoA <=> H2O + (2E,6E)-8-(4-hydroxy-6-methoxy-7-methyl-3-oxo-1,3-dihydro-2-benzofuran-5-yl)-2,6-dimethylocta-2,6-dienoyl-CoA (rxn56268)
Consumed in:
- Acetyl-CoA + (2E,6E)-8-(4-hydroxy-6-methoxy-7-methyl-3-oxo-1,3-dihydro-2-benzofuran-5-yl)-2,6-dimethylocta-2,6-dienoyl-CoA <=> CoA + (4E,8E)-10-(4-hydroxy-6-methoxy-7-methyl-3-oxo-1,3-dihydro-2-benzofuran-5-yl)-3-oxo-4,8-dimethyldeca-4,8-dienoyl-CoA (rxn56267)